MNXR205604: reaction in the MetaNetX namespace

Reaction: N-retinylidene-N-retinylethanolamine (MNXM114152) + Retinyl Ester (MNXM1563835) = all-trans-retinol (MNXM1363773) + Phosphatidylcholine (MNXM1564056)
Not balanced or not checked.

The same reaction in each source database:
- VMH HMR_6635: h + Phosphatidylcholine + retinol => 2-Acyl-Sn-Glycero-3-Phosphocholine + Retinyl Ester
